Pathway figure: Targeting the Ubiquitylation and ISGylation Machinery for the Treatment of COVID-19
Paper: Targeting the Ubiquitylation and ISGylation Machinery for the Treatment of COVID-19. George Vere, et al. Biomolecules. 2022 Feb;12(2):300. PMC8869442, F2
Possible Homo sapiens genes, matched automatically to the figure's text: OTUB1, OTUB2, CYLD, TLR4, USP4, USP15, USP18, TRIM25, ISG15, MAVS, IRF3, IRF7, USP13

Caption: Therapeutic intervention points in the Ubiquitylation and ISGylation machinery of the host and of SARS-CoV-2. Polyubiquitin chains are vital mediators in signaling downstream of three of the main families of innate immune signaling pathways, TLRs, RLRs and NLRs, which act together to sense a variety of PAMPs, including SARS-CoV-2. A network of E3 ligases and DUBs (purple) generate new ubiquitin (yellow) and ISG15 (orange) architectures during viral infection. For instance, LUBAC assembles linear ubiquitin chains on pre-existing K63-linked ubiquitin chains, forming branched structures. Their structures are reshaped and limited by OTUB1/2, OTULIN (not shown), A20 and CYLD. K63-linked ubiquitin chains are assembled on RIG-I by TRIM25, which allow its polymerization and activation of MAVS. In addition, the amount of K48-linked ubiquitin chains regulates TRIM25 levels, and these chains are cleaved by USP4 and USP15. MAVS signaling to IRF3/7 depends on ubiquitylation of NEMO (not shown), but this can be removed by OTUB1/2. Some of these pathways end up activating the IFN-I pathway, driving production of ISGs, including more IFN and ISG15. ISG15 is conjugated by HERC5 to host proteins, which activates antiviral signaling, and to viral proteins, which is believed to inhibit viral processes. Signaling from MDA5 and RIG-I to MAVS depends on the ubiquitylation of MAVS and RIG-I, as well as on the ISGylation of MDA5. Activated MAVS drives IRF3/IRF7-dependent IFN-I gene production. However, the cell also produces USP18, an ISG protease that removes ISG15 from cellular proteins, fine-tuning IFN signals. An antiviral response is driven by neighboring cells through paracrine signaling of type I IFNs. The extent of downstream signaling depends on levels of STAT1, which is modulated by K48-linked ubiquitin chains and its removal by USP13. Host protease inhibitors have been described for CYLD (Subquinocin), OTUB2 (OTUB2COV1) and USP4 (NR). SARS-CoV-2 opposes ubiquitin- and ISG15-mediated antiviral mechanisms by encoding the multi-activity deubiquitylating/deISGylating enzyme PLpro (light green) to inhibit their function. A number of PLpro inhibitors have been identified (listed in the yellow box), characterized and are undergoing clinical trials. Figure created with BioRender.com in January 2022.
